Ankrah2021 - Genome scale metabolic model of Drosophila gut microbe Acetobacter pomorum (BioModels MODEL2002040003): Pyrimidine metabolism
Organism: Acetobacter pomorum
10 reactions and 13 genes.

1. Uracil phosphoribosyltransferase, EC 2.4.2.9
   5-Phospho-alpha-D-ribose 1-diphosphate + Uracil -> Diphosphate + UMP  (cytoplasm)
   Genes: ApDm4_0012

2. CYTDK3, EC 2.7.1.49
   Cytidine + ITP -> CMP + H+ + IDP  (cytoplasm)
   Genes: ApDm4_0101

3. YUMP synthetase, EC 4.2.1.70
   alpha-D-Ribose 5-phosphate + Uracil -> H2O + Pseudouridine 5 phosphate  (cytoplasm)
   Genes: (ApDm4_2646 and ApDm4_1308) or (ApDm4_2149 and ApDm4_0059 and ApDm4_2000)

4. DCTP deaminase, EC 3.5.4.13
   dCTP + H2O + H+ -> dUTP + Ammonium  (cytoplasm)
   Genes: ApDm4_1575

5. DCTP deaminase, EC 3.5.4.13
   CTP + H2O + H+ -> Ammonium + UTP  (cytoplasm)
   Genes: ApDm4_1575

6. Malonic semialdehyde reductase, EC 1.1.1.-, 1.1.1.298
   H+ + Malonate semialdehyde + Nicotinamide adenine dinucleotide phosphate - reduced -> 3-Hydroxypropanoate + Nicotinamide adenine dinucleotide phosphate  (cytoplasm)
   Genes: ApDm4_1871 or ApDm4_2755

7. TMDS4, EC 2.1.1.148
   dUMP + Flavin adenine dinucleotide reduced + 5,10-Methylenetetrahydrofolate -> dTMP + Flavin adenine dinucleotide oxidized + 5,6,7,8-Tetrahydrofolate  (cytoplasm)
   Genes: ApDm4_1365

8. Dihydropyrimidinase (5,6-dihydrouracil), EC 3.5.2.2
   5,6-dihydrouracil + H2O -> N-Carbamoyl-beta-alanine + H+  (cytoplasm)
   Genes: ApDm4_2132

9. B-ureidopropionase, EC 3.5.1.6
   N-Carbamoyl-beta-alanine + H2O + 2 H+ -> beta-Alanine + CO2 + Ammonium  (cytoplasm)
   Genes: ApDm4_0529

10. Dihydropyrimidinase (dihydrothymine), EC 3.5.2.2
   (R)-5,6-Dihydrothymine + H2O -> 3-Ureidoisobutyrate + H+  (cytoplasm)
   Genes: ApDm4_2132